Transport systems of one family in the Transporter Classification Database (Putative transport proteins).

Uncharacterized protein of 149 aas and 3 TMSs.
Example: UP of Enterobacter cloacae
Protein: WP_038984722.1 - hypothetical protein - Enterobacter cloacae - 3 TMS

Uncharacterized protein of 171 aas and 4 TMSs.
Example: UP of Brenneria goodwinii
Protein: WP_048636075.1 - hypothetical protein - Brenneria goodwinii - 4 TMS

Uncharacterized protein of 138 aas and 3 TMSs.
Example: UP of Bathymodiolus thermophilus thioautotrophic gill symbiont
Protein: WP_071565149.1 - hypothetical protein, partial - Bathymodiolus thermophilus thioautotrophic gill symbiont - 4 TMS

Uncharacterized 4 TMS homologue of Heliorhodopsins of 150 aas.
Example: UP of Citrobacter braakii
Protein: WP_094762131.1 - hypothetical protein - Citrobacter braakii - 4 TMS

Uncharacterized protein of 161 aas and 4 TMSs.
Example: UP of Geopsychrobacter electrodiphilus
Protein: WP_020674484.1 - hypothetical protein - Geopsychrobacter electrodiphilus - 4 TMS

Uncharacterized protein of 149 aas and 4 TMSs.
Example: UP of E. coli
Protein: WP_089566412.1 - hypothetical protein - Escherichia coli - 4 TMS

Uncharacterized protein of 101 aas and 3 TMSs. Could be a fragment.
Example: UP of Chryseobacterium treverense
Protein: WP_089820331.1 - hypothetical protein - Chryseobacterium treverense - 3 TMS

Uncharacterized protein of 129 aas and 4 TMSs.
Example: UP of Pedobacter sp. R20-19
Protein: WP_029282419.1 - hypothetical protein - Pedobacter sp. R20-19 - 4 TMS

Name of this entry: The 4 TMS Uncharacterized Bacterial Protein-20 (UBP20) Family (TC 9.B.284).